Pathway: D-alanine biosynthesis
Organism: Rickettsia canadensis (strain McKiel)

Class: Amino-acid biosynthesis

Sub-pathway: D-alanine from L-alanine
Step 1 of 1: Alanine racemase, gene alr (A1E_00455), UniProt A8EXF8, EC 5.1.1.1
  L-alanine = D-alanine [RHEA:20249]
  Cofactors: pyridoxal 5'-phosphate
  Function: Catalyzes the interconversion of L-alanine and D-alanine. May also act on other amino acids.
  Evidence for the pathway: by sequence model
